1-palmitoyl-2-(5-oxovaleroyl)-sn-glycero-3-phosphorylcholine
Rattus norvegicus, Comparative Toxicogenomics Database, MeSH C400184

1-palmitoyl-2-(5-oxovaleroyl)-sn-glycero-3-phosphorylcholine results in increased phosphorylation of protein:
- Gja1, Mapk1, Mapk3, Src (PMID 24079413)

Interactions in context:
- AG 1879 inhibits the reaction [1-palmitoyl-2-(5-oxovaleroyl)-sn-glycero-3-phosphorylcholine results in increased phosphorylation of GJA1 protein] (PMID 24079413)
- Resveratrol inhibits the reaction [1-palmitoyl-2-(5-oxovaleroyl)-sn-glycero-3-phosphorylcholine results in increased phosphorylation of GJA1 protein] (PMID 24079413)
- [KCNAB2 protein co-treated with NADP] results in increased reduction of 1-palmitoyl-2-(5-oxovaleroyl)-sn-glycero-3-phosphorylcholine (PMID 21296056)
- Resveratrol inhibits the reaction [1-palmitoyl-2-(5-oxovaleroyl)-sn-glycero-3-phosphorylcholine results in increased phosphorylation of MAPK1 protein] (PMID 24079413)
- Resveratrol inhibits the reaction [1-palmitoyl-2-(5-oxovaleroyl)-sn-glycero-3-phosphorylcholine results in increased phosphorylation of MAPK3 protein] (PMID 24079413)
- Resveratrol inhibits the reaction [1-palmitoyl-2-(5-oxovaleroyl)-sn-glycero-3-phosphorylcholine results in increased phosphorylation of SRC protein] (PMID 24079413)

Effects on cell and tissue processes:
- 1-palmitoyl-2-(5-oxovaleroyl)-sn-glycero-3-phosphorylcholine results in increased cell population proliferation, in Muscle, Smooth, Vascular, Cells, Cultured (PMID 24079413)
- 2-(2-amino-3-methoxyphenyl)-4H-1-benzopyran-4-one inhibits the reaction [1-palmitoyl-2-(5-oxovaleroyl)-sn-glycero-3-phosphorylcholine results in increased cell population proliferation], in Muscle, Smooth, Vascular, Cells, Cultured (PMID 24079413)
- AG 1879 inhibits the reaction [1-palmitoyl-2-(5-oxovaleroyl)-sn-glycero-3-phosphorylcholine results in increased cell population proliferation], in Muscle, Smooth, Vascular, Cells, Cultured (PMID 24079413)
- Resveratrol inhibits the reaction [1-palmitoyl-2-(5-oxovaleroyl)-sn-glycero-3-phosphorylcholine results in increased cell population proliferation], in Muscle, Smooth, Vascular, Cells, Cultured (PMID 24079413)
